# Keratitis-Ichthyosis-Deafness Syndrome
Organism: Homo sapiens
Source: DisGeNet, disease

Members (2):
1. GJB2, GJB6